MNXR132402: thermolysin

Reaction: Benzyloxycarbonyl-Gly-Ile-NH2 (MNXM167201) + H2O (WATER) = N-benzyloxycarbonylglycine (MNXM4725) + Isoleucinamide (MNXM738610)
Not balanced or not checked.
Compounds:
- Benzyloxycarbonyl-Gly-Ile-NH2 (MNXM167201; sabiorkM:29538)
- H2O (WATER; mnx:WATER), H2O, charge 0, SMILES [H]O[H]
- N-benzyloxycarbonylglycine (MNXM4725; chebi:368997), C10H10NO4, charge -1, SMILES O=C([O-])CNC(=O)OCC1=CC=CC=C1
- Isoleucinamide (MNXM738610; sabiorkM:29537), C6H14N2O, charge 0, SMILES CCC(C)C(N)C(=N)O
EC numbers: 3.4.24.27 (thermolysin)

The same reaction in each source database:
- SABIO-RK 13860: H2O + Benzyloxycarbonyl-Gly-Ile-NH2 = Benzyloxycarbonyl-Gly + Isoleucinamide
